SUGP1 (Homo sapiens): relations recorded in Comparative Toxicogenomics Database
Gene-to-gene relations here were derived automatically, often by joining two papers through a shared chemical. They need not mean that one gene acts on the other.

SUGP1 has its state changed by OGA.
SUGP1 is affected by Aflatoxin B2 alpha [PMID 30157460]; FR900359 [PMID 37730182]; N(alpha)-methyl-L-tryptophan [PMID 31054353]; aflatoxin B1 [PMID 30157460]; aristolochic acid A [PMID 33212167]; atrazine [PMID 22378314]; benzo[e]pyrene [PMID 30157460]; bisphenol A [PMID 31601247]; bisphenol F [PMID 31601247]; copper(II) sulfate [PMID 19549813]; coumarin [PMID 35688186]; doxorubicin [PMID 29803840]; enzyme inhibitor [PMID 23301498]; fulvestrant [PMID 31601247]; iron dichloride [PMID 35984750]; lead(0) [PMID 19921347, 28903495]; leflunomide [PMID 28988120]; methapyrilene [PMID 30157460]; polychlorobiphenyl [PMID 21334430]; quercitrin [PMID 25193878]; ribonucleotide; silicon dioxide [PMID 34973136]; sunitinib [PMID 31533062]; temozolomide [PMID 31758290]; trichostatin A [PMID 28542535].
SUGP1 is affected by urethane [PMID 28818685]; valproic acid [PMID 29154799].